Ortholog: whey acidic protein
KEGG ortholog K17106
Symbol: WAP

## Pathways
  Prolactin signaling pathway (map04917)

## Genes in model organisms
  Mus musculus (house mouse): Wap
  Rattus norvegicus (rat): Wap

## References
  Bingle CD and Vyakarnam A. Novel innate immune functions of the whey acidic protein family. Trends Immunol 29:444-53 (2008) doi:10.1016/j.it.2008.07.001
